Gnpnat1 (MGI:MGI:1858963)
Organism: Mus musculus
Type: Gene Ontology causal activity model

Annotated activities:
- Gnpnat1 has glucosamine 6-phosphate N-acetyltransferase activity [direct assay: PMID 10777580]
- Gnpnat1 acts causally upstream of or within UDP-N-acetylglucosamine biosynthetic process [author statement supported by traceable reference: PMID 10777580]
- Gnpnat1 acts causally upstream of or within cellular response to leukemia inhibitory factor [expression pattern: PMID 20439489]
Other statements:
- Gnpnat1 (located in Golgi apparatus) [direct assay: PMID 10777580]
- Gnpnat1 (located in endoplasmic reticulum-Golgi intermediate compartment) [direct assay: PMID 10777580]
- Gnpnat1 (located in late endosome) [direct assay: PMID 10777580]